MNXR179420: RXN-172

Reaction: Gibberellin A51 + 2-oxoglutarate + O2 = CO2 + succinate + gibberellin A51-catabolite
Not balanced or not checked.
Compounds:
- Gibberellin A51 (MNXM1364246; keggC:C11865), C19H24O5, charge 0, SMILES C=C1C[C@]23C[C@H]1CC[C@H]2[C@@]12C[C@H](O)C[C@](C)(C(=O)O1)[C@H]2[C@@H]3C(=O)O
- 2-oxoglutarate (MNXM1368744; chebi:16810), C5H4O5, charge -2, SMILES O=C([O-])CCC(=O)C(=O)[O-]
- O2 (MNXM735438; chebi:15379), O2, charge 0, SMILES O=O
- CO2 (MNXM13; chebi:16526), CO2, charge 0, SMILES O=C=O
- succinate (MNXM25; chebi:30031), C4H4O4, charge -2, SMILES O=C([O-])CCC(=O)[O-]
- gibberellin A51-catabolite (MNXM8626; chebi:29600), C19H22O5, charge 0, SMILES C=C1C[C@]23C[C@H]1CC[C@H]2C1=CC(=O)C[C@@](C)(C(=O)O)[C@H]1[C@@H]3C(=O)O

The same reaction in each source database:
- ModelSEED rxn30796 (RXN-172; reac_672): O2 + 2-Oxoglutarate + Gibberellin A51 = CO2 + Succinate + Gibberellin A51-catabolite
